CPD-14357 (cpd24314) in ModelSEED biochemistry

formula C34H37N3O16PR2S, charge -1; SMILES *[NH2+][C@@H](COP(=O)([O-])OCC(C)(C)[C@@H](O)C(=O)NCCC(=O)NCCSC(=O)C(=O)c1cc2cc3cc(O)cc(O)c3c([O-])c2c(O)c1C(=O)CC(C)=O)C(*)=O

Synonyms: 2-oxo-2-[4,5,7,10-tetrahydroxy-3-(3-oxobutanoyl)anthracen-2-yl]acetyl-[PKS-acp]

MetaCyc CPD-14357

Formed in:
- O2 + CPD-14356 <=> H2O + CPD-14357 (rxn23635, EC 1.13.99.-)
- NADP + CPD-14358 <=> NADPH + H+ + CPD-14357 (rxn23636, EC 1.1.1.-)
Consumed in:
- Acetoacetate + CPD-14357 <=> CO2 + 1-[4,5,7,10-tetrahydroxy-3-(3-oxobutanoyl)anthracen-2-yl]pentane-1,2,4-trione + Polyketide-ACP-Proteins (rxn23640)